Organism: Mus musculus

Ligands in cell-cell communication lists:
- Lin7c (Protein lin-7 homolog C): listed by Baccin 2020, Cain 2020, CellTalkDB, LIANA mouse consensus, OmniPath ligrecextra, Skelly 2018; membrane ligand; curators' verdict: not expressed; PMID 12006486, 28298427
- Tph1 (Tryptophan 5-hydroxylase 1): listed by Cain 2020, LIANA mouse consensus, NicheNet v1, OmniPath ligrecextra; stimulation; PMID 32196115, 10953292
- Calm1 (Calmodulin-1): listed by Cain 2020, NicheNet v1, OmniPath ligrecextra; predicted; PMID 18768750
- 5-HT-DOPA (made or released through Ddc): listed by CellChatDB v2; SerotoninDopamin signalling; non-protein signaling
- 5HT (made or released through Tph1+Tph2+Ddc+Slc18a1+Slc18a2): listed by NeuronChatDB; Neurotransmitter
- Agt (Angiotensinogen): listed by NicheNet v1; predicted
- Anxa1 (Annexin A1): listed by NicheNet v1; predicted
- App (Amyloid-beta precursor protein): listed by NicheNet v1; predicted
- Avp (Vasopressin-neurophysin 2-copeptin): listed by NicheNet v1; predicted
- Cck (Cholecystokinin): listed by NicheNet v1; predicted
- Edn1 (Endothelin-1): listed by NicheNet v1; predicted
- Edn2 (Endothelin-2): listed by NicheNet v1; predicted
- Edn3 (Endothelin-3): listed by NicheNet v1; predicted
- F2 (Prothrombin): listed by NicheNet v1; predicted
- Gast (Gastrin): listed by NicheNet v1; predicted
- Gcg (Pro-glucagon): listed by NicheNet v1; predicted
- Ghrl (Appetite-regulating hormone): listed by NicheNet v1; predicted
- Gnrh1 (Progonadoliberin-1): listed by NicheNet v1; predicted
- Grp (Gastrin-releasing peptide): listed by NicheNet v1; predicted
- Hcrt (Hypocretin neuropeptide precursor): listed by NicheNet v1; predicted
- Kiss1 (Metastasis-suppressor KiSS-1): listed by NicheNet v1; predicted
- Kng1 (Kininogen-1): listed by NicheNet v1; predicted
- Nmb (Neuromedin-B): listed by NicheNet v1; predicted
- Nms (Neuromedin-S): listed by NicheNet v1; predicted
- Nmu (Neuromedin-U): listed by NicheNet v1; predicted
- Npff (Pro-FMRFamide-related neuropeptide FF): listed by NicheNet v1; predicted
- Nps (Neuropeptide S): listed by NicheNet v1; predicted
- Nts (Neurotensin/neuromedin N): listed by NicheNet v1; predicted
- Oxt (Oxytocin-neurophysin 1): listed by NicheNet v1; predicted
- Pmch (Pro-MCH): listed by NicheNet v1; predicted
- Prok1 (Prokineticin-1): listed by NicheNet v1; predicted
- Prok2 (Prokineticin-2): listed by NicheNet v1; predicted
- Qrfp (Orexigenic neuropeptide QRFP): listed by NicheNet v1; predicted
- Saa1 (Serum amyloid A-1 protein): listed by NicheNet v1; predicted
- Serotonin: listed by MEBOCOST; metabolite receptor; PMID 27681143
- Tac1 (Protachykinin-1): listed by NicheNet v1; predicted
- Tac2: listed by NicheNet v1; predicted
- Tph1+Slc18a1: listed by CellChatDB v2; 5-HT signalling; non-protein signaling; PMID 23328530
- Tph1+Slc18a2: listed by CellChatDB v2; 5-HT signalling; non-protein signaling; PMID 23328530
- Tph1+Slc6a4: listed by CellChatDB v2; 5-HT signalling; non-protein signaling; PMID 23328530
- Tph2+Slc18a1: listed by CellChatDB v2; 5-HT signalling; non-protein signaling; PMID 23328530
- Tph2+Slc18a2: listed by CellChatDB v2; 5-HT signalling; non-protein signaling; PMID 23328530
- Tph2+Slc6a4: listed by CellChatDB v2; 5-HT signalling; non-protein signaling; PMID 23328530
- Trh (Pro-thyrotropin-releasing hormone): listed by NicheNet v1; predicted
- Uts2 (Urotensin-2): listed by NicheNet v1; predicted
- Uts2b (Urotensin-2B): listed by NicheNet v1; predicted
- Xcl1 (Lymphotactin): listed by NicheNet v1; predicted

Receptor: Htr2c
Protein name: 5-hydroxytryptamine receptor 2C